Relations of Homo sapiens RTEL1 in Comparative Toxicogenomics Database, through Pathway Commons
Pathway Commons computed the links between genes from records about chemicals. Many just mean that two genes share a chemical or a treatment in the cited papers.

RTEL1 is affected by 5-aza-2'-deoxycytidine [PMID 19194470]; Aflatoxin B2 alpha [PMID 30157460]; CGP 52608 [PMID 28238834]; FR900359 [PMID 37730182]; acrolein [PMID 32699268]; acrylamide [PMID 32763439]; aflatoxin B1 [PMID 30157460]; all-trans-retinoic acid [PMID 15498508]; alpha-pinene [PMID 32699268]; benzo[a]pyrene [PMID 27901495, 30157460]; benzo[e]pyrene [PMID 30157460]; caffeine [PMID 35688186]; cyclophosphamide [PMID 17475930]; diallyl trisulfide [PMID 34995734]; diazinon [PMID 22964155]; methapyrilene [PMID 30157460]; ozone [PMID 32699268]; paracetamol [PMID 29067470]; tamibarotene [PMID 15498508]; urethane [PMID 28818685]; valproic acid [PMID 29154799]; volatile organic compound [PMID 32699268].
RTEL1 is in a complex with RORA.